MNXR171474: reaction in the MetaNetX namespace

Reaction: N(6),N(6),N(6)-trimethyl-L-lysyl(4)-[histone H3] + S-adenosyl-L-homocysteine = N(6),N(6)-dimethyl-L-lysyl(4)-[histone H3] + S-adenosyl-L-methionine
Not balanced or not checked.

The same reaction in each source database:
- Rhea 60272: N(6),N(6)-dimethyl-L-lysyl(4)-[histone H3] + S-adenosyl-L-methionine = N(6),N(6),N(6)-trimethyl-L-lysyl(4)-[histone H3] + S-adenosyl-L-homocysteine + H(+)
